AXIN1: innate immunity interactions
Curated in InnateDB. Organism: Homo sapiens.

AXIN1 interacts with TSC2 (physical association). coimmunoprecipitation, kidney cell line, PMID 15972957; affinity chromatography technology, PMID 12511557
CTNNB1 physically interacts with AXIN1 (physical interaction). coimmunoprecipitation, kidney cell line, PMID 17208333; two hybrid, PMID 9734785; pull down, PMID 9734785; pull down, PMID 10228155